Organism: Chlamydia pneumoniae (Chlamydophila pneumoniae)

Member: Phosphate acyltransferase, gene plsX (CPn_0962), UniProt Q9Z6U6, EC 2.3.1.274
  a fatty acyl-[ACP] + phosphate = an acyl phosphate + holo-[ACP] [RHEA:42292]
  Location: Cytoplasm
  Function: Catalyzes the reversible formation of acyl-phosphate (acyl-PO(4)) from acyl-[acyl-carrier-protein] (acyl-ACP). This enzyme utilizes acyl-ACP as fatty acyl donor, but not acyl-CoA.
  Evidence for the pathway: by sequence model

Pathway: phospholipid metabolism (lipid metabolism) in Chlamydia pneumoniae (Chlamydophila pneumoniae).
